A drug

Properties:
- Formula: C36H45N3O7S2
- Exact mass: 695.2699
- Mol weight: 695.89

Efficacy:
- Laxative, Bile acid transporter (ASBT/IBAT) inhibitor

Targets:
- SLC10A2 (ASBT, IBAT)

Interactions:
- Transporter inhibition: ABCB1

Class:
- Transporter inhibitor
- DG01622  ABCB1 inhibitor

The drug described above: Elobixibat (USAN/INN)
KEGG drug D10796

Classification:
- Anatomical Therapeutic Chemical (ATC) classification > A ALIMENTARY TRACT AND METABOLISM > A06 DRUGS FOR CONSTIPATION > A06A DRUGS FOR CONSTIPATION > A06AX Other drugs for constipation > A06AX09 Elobixibat
- Drug groups > Transporter inhibitor > DG01622  ABCB1 inhibitor > DG01924  Elobixibat
- Target-based classification of drugs > Transporters > Solute carrier family > SLC10 > SLC10A2 (ASBT, IBAT)
- Drug metabolizing enzymes and transporters [br08309.html] > Drug transporters

Comment:
- Treatment of chronic idiopathic constipation
- ATC code: A06AX09
- Chemical structure group: DG01924
- Product (DG01924): D10795<JP>

Cross-references:
- CAS: 439087-18-0
- PubChem: 316933532
